L-arginine ABC transporter

Organism: Escherichia coli K-12

Subunits:
ABC transporter arginine-binding protein 1 (artJ, UniProt P30860). Involved in transporter activity. Part of the ABC transporter complex ArtPIQMJ involved in arginine transport. Binds L-arginine with high affinity.
Arginine ABC transporter permease protein ArtQ (artQ, UniProt P0AE34). Involved in transporter activity. Part of the ABC transporter complex ArtPIQMJ involved in arginine transport. Probably responsible for the translocation of the substrate across the membrane.
Arginine ABC transporter permease protein ArtM (artM, UniProt P0AE32). Involved in transporter activity. Part of the ABC transporter complex ArtPIQMJ involved in arginine transport. Probably responsible for the translocation of the substrate across the membrane.
Arginine transport ATP-binding protein ArtP (artP, UniProt P0AAF6), 2 copies, EC 3.6.3.-. Involved in nucleotide binding. Part of the ABC transporter complex ArtPIQMJ involved in arginine transport. Probably responsible for energy coupling to the transport system.

Transport:
L-Arginine [Periplasmic Space] + Adenosine triphosphate [Cytosol] + Water [Cytosol] => L-Arginine [Cytosol] + Adenosine diphosphate [Cytosol] + Phosphate [Cytosol] + Hydrogen Ion [Cytosol]; enzyme in Inner Membrane